Pathway figure: Piperonal synthase from black pepper (Piper nigrum) synthesizes a phenolic aroma compound, piperonal, as a CoA-independent catalysis
Paper: Piperonal synthase from black pepper (Piper nigrum) synthesizes a phenolic aroma compound, piperonal, as a CoA-independent catalysis. Zhehao Jin, et al. Appl Biol Chem. 2022;65(1):20. PMC8948145, F1

Caption: A proposed biosynthetic pathway of of piperonal from 3,4-MDCA. It has been postulated that phenylalanine is converetd to 3,4-methylenedioxycinnamic acid (3,4-MDCA). The side chain of 3,4-MDCA was cleaved by a Piper nigrum hydratase/lyase (PnPNS) to generate piperonal. Vanilla planifolia vanillin synthase (VpVAN) converts ferulic acid to vanillin. The solid arrows denote the catalytic steps with a known mechanism, the dashed arrow denotes a proposed reaction
